Macrophomene
KEGG compound C22895
Also called: (1S,22R)-Tricyclo[20.1.0(1,22)]docosa-2,6,10,14,18-pentaene

Reactions
* all-trans-Hexaprenyl diphosphate <=> Macrophomene + Diphosphate (R13293, EC 4.2.3.221)
